Organism: Burkholderia ambifaria (strain ATCC BAA-244 / DSM 16087 / CCUG 44356 / LMG 19182 / AMMD) (Burkholderia cepacia (strain AMMD))

Sub-pathway: L-isoleucine from 2-oxobutanoate
Step 2 of 4: Ketol-acid reductoisomerase (NADP(+)), gene ilvC (Bamb_2301), UniProt Q0BDB6, EC 1.1.1.86
  (2R)-2,3-dihydroxy-3-methylbutanoate + NADP(+) = (2S)-2-acetolactate + NADPH + H(+) [RHEA:22068]
  (2R,3R)-2,3-dihydroxy-3-methylpentanoate + NADP(+) = (S)-2-ethyl-2-hydroxy-3-oxobutanoate + NADPH + H(+) [RHEA:13493]
  Cofactors: Mg(2+)
  Function: Involved in the biosynthesis of branched-chain amino acids (BCAA). Catalyzes an alkyl-migration followed by a ketol-acid reduction of (S)-2-acetolactate (S2AL) to yield (R)-2,3-dihydroxy-isovalerate. In the isomerase reaction, S2AL is rearranged via a Mg-dependent methyl migration to produce 3-hydroxy-3-methyl-2-ketobutyrate (HMKB). In the reductase reaction, this 2-ketoacid undergoes a metal-dependent reduction by NADPH to yield (R)-2,3-dihydroxy-isovalerate.
  Evidence for the pathway: by sequence model

Pathway: L-isoleucine biosynthesis (amino-acid biosynthesis) in Burkholderia ambifaria (strain ATCC BAA-244 / DSM 16087 / CCUG 44356 / LMG 19182 / AMMD) (Burkholderia cepacia (strain AMMD)).
